GPR139 (Homo sapiens): relations recorded in Comparative Toxicogenomics Database
Gene-to-gene relations here were derived automatically, often by joining two papers through a shared chemical. They need not mean that one gene acts on the other.

GPR139 is affected by CGP 52608 [PMID 28238834]; Resveratrol [PMID 23557933]; benzo[a]pyrene [PMID 27901495]; paracetamol [PMID 22230336].
GPR139 is in a complex with RORA.